Organism: Actinobacillus pleuropneumoniae serotype 3 (strain JL03)

Member: 2-dehydro-3-deoxyphosphooctonate aldolase, gene kdsA (APJL_2091), UniProt B0BU69, EC 2.5.1.55
  D-arabinose 5-phosphate + phosphoenolpyruvate + H2O = 3-deoxy-alpha-D-manno-2-octulosonate-8-phosphate + phosphate [RHEA:14053]
  Location: Cytoplasm
  Evidence for the pathway: by sequence model
Member: 3-deoxy-manno-octulosonate cytidylyltransferase, gene kdsB (APJL_0085), UniProt B0BRZ1, EC 2.7.7.38
  3-deoxy-alpha-D-manno-oct-2-ulosonate + CTP = CMP-3-deoxy-beta-D-manno-octulosonate + diphosphate [RHEA:23448]
  Location: Cytoplasm
  Evidence for the pathway: by sequence model

Pathway: lipopolysaccharide biosynthesis (bacterial outer membrane biogenesis) in Actinobacillus pleuropneumoniae serotype 3 (strain JL03).
